MNXR193845: reaction in the MetaNetX namespace

Reaction: nitarsone (III) + 3 a reduced two electron carrier = 4-aminophenylarsonous acid + 3 Acceptor + 2 H2O
Not balanced or not checked.
Compounds:
- nitarsone (III) (MNXM1132871; chebi:232329), C6H6AsNO4, charge 0, SMILES O=[N+]([O-])C1=CC=C([As](O)O)C=C1
- a reduced two electron carrier (MNXM36; metacycM:Donor-H2), H4*, charge 0, SMILES [H][*]([H])([H])[H]
- 4-aminophenylarsonous acid (MNXM66190; chebi:50022), C6H8AsNO2, charge 0, SMILES NC1=CC=C([As](O)O)C=C1
- Acceptor (MNXM8975; keggC:C00028)
- H2O (WATER; mnx:WATER), H2O, charge 0, SMILES [H]O[H]
EC numbers: 1.7.99.M1

The same reaction in each source database:
- MetaCyc RXN-22356: nitarsone (III) + 3 a reduced two electron carrier => (4-aminophenyl)arsonous acid + 3 an oxidized electron carrier + 2 H2O
